Organism: Plasmodium falciparum 3D7
Source: Malaria Parasite Metabolic Pathways (MPMP)

Proteins in the map:
- AATF domain-containing protein: PF3D7_1202700 (aatf domain-containing protein, putative)
- Alba: PF3D7_0216200 (alba domain-containing protein, putative); PF3D7_1006200 (DNA/RNA-binding protein Alba 3); PF3D7_1346300 (DNA/RNA-binding protein Alba 2); PF3D7_1347500 (DNA/RNA-binding protein Alba 4)
- Bin3: PF3D7_1145700 (bicoid-interacting protein BIN3, putative)
- glucosamine 6-phosphate n-acetyltransferase (EC 2.3.1.4): PF3D7_0629000 (Glucosamine-6P N-acetyltransferase)
- H2a: PF3D7_0617800 (histone H2A)
- H2A.Z: PF3D7_0320900
- H2b: PF3D7_0714000 (histone H2B variant); PF3D7_1105100 (histone H2B)
- H3: PF3D7_0610400 (histone H3); PF3D7_1333700 (histone H3-like centromeric protein CSE4)
- H4: PF3D7_1105000 (histone H4)
- Histone acetyltransferase (EC 2.3.1.48): PF3D7_0109500 (N-acetyltransferase, putative); PF3D7_0416400 (histone acetyltransferase, putative); PF3D7_0823300 (histone acetyltransferase GCN5); PF3D7_1118600 (histone acetyltransferase); PF3D7_1323300 (acetyltransferase, GNAT family, putative)
- Histone acetyltransferase: PF3D7_0809500 (histone acetyltransferase subunit NuA4, putative)
- Histone acetyltransferase (EC 2.3.1.88): PF3D7_1003300 (N-terminal acetyltransferase A complex catalytic subunit ARD1, putative)
- histone deacetylase (EC 3.5.1.98): PF3D7_0506600 (histone deacetylase, putative, pseudogene)
- Histone deacetylase (EC 3.5.1.98): PF3D7_0925700 (histone deacetylase 1); PF3D7_1008000 (histone deacetylase 2); PF3D7_1472200 (histone deacetylase, putative)
- Histone deacetylase Sirtuin (EC 3.5.1.98): PF3D7_1328800 (transcriptional regulatory protein sir2a)
- histone H3 variant: PF3D7_0617900
- Sin3: PF3D7_0711400 (histone deacetylase complex subunit SAP18, putative)
- Transcriptional activator ADA2: PF3D7_1014600 (transcriptional coactivator ADA2)

The pathway described above is: Histone acetylation

Category: Genetic Information Processing > Histones and their modifications
